Pathway figure: Proposed model for maltose uptake and metabolism in enterococci and other MalT- and MapP-containing bacteria
Paper: Enterococcus faecalis utilizes maltose by connecting two incompatible metabolic routes via a novel maltose-6’-phosphate phosphatase (MapP). Abdelhamid Mokhtari, et al. Mol Microbiol. ;88(2):234-253. PMC3633101, F6

Caption: Proposed model for maltose uptake and metabolism in enterococci and other MalT- and MapP-containing bacteria. Maltose taken up by the low affinity ABC transport system is metabolized via the usual maltose phosphorylase-mediated pathway. Maltose taken up via the PTS enters the cells as maltose-6’-P. Enterococci and streptococci lack a 6-P-α-glucosidase (MalA) which in other bacteria hydrolyzes maltose-6’-P into glucose and glucose-6-P. In contrast, enterococci and streptococci possess a phosphatase (MapP), which dephosphorylates intracellular maltose-6’-P to maltose, thereby connecting PTS-mediated maltose uptake to maltose phosphorylase-catalyzed metabolism.
